# GABRB2
Type: protein
Organism: Homo sapiens
Identifier: P47870
Protein name: Gamma-aminobutyric acid receptor subunit beta-2

Curated causal relations that act on it:
AKT (protein family: AKT1, AKT2, AKT3) up-regulates the activity of GABRB2 by phosphorylation at Ser472 (SRLRRRAsQLKITIP).
  Evidence (PMID 12818177; Homo sapiens, HEK-293 cell): Here we report that Akt phosphorylates, both in vitro and in vivo, the type A gamma-aminobutyric acid receptor (GABA(A)R), the principal receptor mediating fast inhibitory synaptic transmission in the mammalian brain. Akt-mediated phosphorylation increases the number of GABA(A)Rs on the plasma membrane surface, thereby increasing the receptor-mediated synaptic transmission in neurons. These results identify the GABA(A)R as a novel substrate of Akt, thereby linking Akt to the regulation of synaptic strength.